MNXR206279: reaction in the MetaNetX namespace

Reaction: R total 2 position (MNXM1563867) + 1-(9Z-octadecenoyl)-sn-glycero-3-phosphocholine (MNXM728252) = Phosphatidylcholine (MNXM1564056) + H2O (WATER)
Not balanced or not checked.
Compounds:
- R total 2 position (MNXM1563867; vmhM:Rtotal2), CO2*, charge -1, SMILES [*]C(=O)[O-]
- 1-(9Z-octadecenoyl)-sn-glycero-3-phosphocholine (MNXM728252; chebi:28610), C26H52NO7P, charge 0, SMILES CCCCCCCC/C=C\CCCCCCCC(=O)OC[C@@H](O)COP(=O)([O-])OCC[N+](C)(C)C
- Phosphatidylcholine (MNXM1564056; vmhM:pchol_hs), C10H18NO8P*2, charge 0, SMILES [*]C(=O)OCC(COP(=O)([O-])OCC[N+](C)(C)C)OC([*])=O
- H2O (WATER; mnx:WATER), H2O, charge 0, SMILES [H]O[H]

The same reaction in each source database:
- VMH PCHOLOLE_HSPLA2: Water + Phosphatidylcholine => h + R total 2 position + 1-Oleoylglycerophosphocholine (Delta 9)
